Spry3 (MGI:MGI:1345188)
GO-CAM causal activity model. Organism: Mus musculus.

Annotated activities:
- Spry3 has protein binding; input Spry1 [physical interaction: PMID 16339969]
- Spry3 has protein binding; input Spry2 [physical interaction: PMID 16339969]
- Spry3 has protein binding; input Spry4 [physical interaction: PMID 16339969]
- Spry3 has protein binding; input Spry3 [physical interaction: PMID 16339969]